Classification of tsRNAs based on cleavage sites and enzymatic sources
tRNA-derived small RNAs (tsRNAs) in cardiovascular diseases: biogenesis, functions, and therapeutic targets. Chunfeng Xie, et al. Front Cardiovasc Med. 2025;12(NA). PMC12408582, F1

Classification of tsRNAs based on cleavage sites and enzymatic sources. tsRNAs are generated from precursors or mature tRNAs via cleavage by specific enzymes. On the left, a canonical tRNA structure is shown, including key regions such as the acceptor stem, D loop, anticodon loop, and T loop. In the middle, cleavage by enzymes such as Dicer and angiogenin (ANG) yields distinct tsRNA subclasses. On the right, tRNA-derived fragments (tRFs) are divided into five main types: tRF-1, tRF-3, tRF-5, tRF-2, and i-tRF (internal fragments covering the anticodon region). Stress-induced tiRNAs are generated through enzymatic processing by ANG at the anticodon region, yielding both 5’- and 3’-derived tiRNA species. Each subclass varies in length and biogenesis pathway, reflecting its unique functional potential in cellular processes
